Pathway: S-adenosyl-L-methionine biosynthesis
Organism: Serratia proteamaculans (strain 568)

Class: Amino-acid biosynthesis

Sub-pathway: S-adenosyl-L-methionine from L-methionine
Step 1 of 1: S-adenosylmethionine synthase, gene metK (Spro_3974), UniProt A8GIX9, EC 2.5.1.6
  L-methionine + ATP + H2O = S-adenosyl-L-methionine + phosphate + diphosphate [RHEA:21080]
  Cofactors: Mg(2+), K(+)
  Location: Cytoplasm
  Function: Catalyzes the formation of S-adenosylmethionine (AdoMet) from methionine and ATP. The overall synthetic reaction is composed of two sequential steps, AdoMet formation and the subsequent tripolyphosphate hydrolysis which occurs prior to release of AdoMet from the enzyme.
  Evidence for the pathway: by sequence model
